EC 1.13.12.3, tryptophan 2-monooxygenase (SABIO-RK enzyme)
Other names: L-tryptophan:oxygen 2-oxidoreductase (decarboxylating)
Class: Oxidoreductases > Acting on single donors with incorporation of molecular oxygen > With incorporation of one atom of oxygen

Reactions measured:
- L-Tryptophan + O2 <-> H2O + CO2 + Indole-3-acetamide
- L-Phenylalanine + O2 <-> H2O + CO2 + 2-Phenylacetamide
- L-Methionine + O2 <-> H2O + CO2 + 3-Methylsulfanylpropanamide